MNXR202957: reaction in the MetaNetX namespace

Reaction: 4 AH2 (MNXM1105763) + (4Z,15Z)-bilirubin IXalpha (MNXM1371811) = 4 A (MNXM35) + urobilinogen (MNXM5986)
Not balanced or not checked.

The same reaction in each source database:
- Rhea 79055: urobilinogen + 4 A = (4Z,15Z)-bilirubin IXalpha + 4 AH2
